A KEGG ortholog group

## Functional classification
* KEGG Orthology (KO) > Brite Hierarchies > Protein families: signaling and cellular processes > Transporters
* Transporters > Major facilitator superfamily (MFS) > Nitrate/nitrite transporters > Proton-dependent oligopeptide transporter (POT/PTR) family

Name of this ortholog: MFS transporter, POT/PTR family, nitrate transporter
KEGG ortholog K26549
Symbol: NPF6, NRT1

## Genes in model organisms
* Arabidopsis thaliana (thale cress): NRT1.1, AT2G26690, AT3G21670, AT5G13400
* Oryza sativa japonica (Japanese rice): 4324568, 4326444, 4329781, 4344690, 4349339, 9271131

## Cross-references
* GO: 0015112
* TC: 2.A.17.3.1 2.A.17.3.3 2.A.17.3.18

## References
* Chiu CC et al. Mutation of a nitrate transporter, AtNRT1:4, results in a reduced petiole nitrate content and altered leaf development. Plant Cell Physiol 45:1139-48 (2004) doi:10.1093/pcp/pch143
* Tsay YF et al. The herbicide sensitivity gene CHL1 of Arabidopsis encodes a nitrate-inducible nitrate transporter. Cell 72:705-13 (1993) PMID:8453665
* Tnani H et al. ZmPTR1, a maize peptide transporter expressed in the epithelial cells of the scutellum during germination. Plant Sci 207:140-7 (2013) doi:10.1016/j.plantsci.2013.03.005
